Possible Homo sapiens genes, matched automatically to the figure's text: ACO2, CD36, LDLR, FAS, ABCA1, HMGCR, ACSS2, ACLY, PEMT
Possible Mus musculus genes, matched automatically to the figure's text: Aco2, Cpt2, Cd36, Tag, Ldlr, Fas, Abca1, Hmgcr, Acc, Acss2, Acly, Chpt1, Pemt

Caption: Schematic representation of lipid metabolism and the link with epigenetic marks in PCa. PCa cells show an increased uptake of exogenous FAs, which are transported by membrane-bound transporters. PCa cells also have increased de novo FA synthesis. Additionally, intracellular FAs can mobilize via lipid droplet lipolysis. In the cytosol, FAs can either be stored as TAG in lipid droplets or undergo enzymatic conversion to acyl-CoAs, which can enter the mitochondria via the carnitine shuttle system. Inside the mitochondria, acyl-CoAs are broken down through a series of enzymatic reactions known as FAO. The resulting acetyl-CoA enters the TCA cycle, where it is oxidized for citrate production. Citrate can be transported to the cytosol, where it is converted to acetyl-CoA, which can then be used to synthesize cholesterol by the mevalonate pathway or phospholipids. Exogenous cholesterol can also be obtained as lipoproteins through the receptors LDLR and SB-R1. All these processes generate metabolic intermediates, some of which (white boxes) act as substrates or cofactors of epigenetic enzymes. Specifically, acetyl-CoA is used by HATs to acetylate histones; acyl-CoAs are used by HATs to acylate histones; SIRTs are dependent on NAD+; SAM is used by HMTs and DNMTs to methylate histones and DNA, respectively. Additionally, some SCFAs, such as butyrate, can inhibit HDACs, while some LCFAs can enhance sirtuin activity. Dotted lines correspond to metabolites that are transported or diffused through membranes (a different coloured line for the each metabolite). Underlined enzymes correspond to enzymes whose expression can be epigenetically regulated. Enzymes marked with a star (red for metabolic enzymes and black for epigenetic enzymes) are enzymes whose inhibition has an anti-oncogenic effect in PCa. Abbreviations: FA, fatty acid; FFA, free FAGLUT1, glucose transporter 1; PDH, pyruvate dehydrogenase; TCA, tricarboxylic acid cycle; ACO2, aconitase 2; DECR1, 2,4-dienoyl-CoA Reductase 1; FAO, FA b-oxidation; CPT/2, carnitine palmitoyltransferase 1/2; CACT, carnitine/acylcarnitine translocase; FATPs, FA transport proteins; FABPpm, plasma membrane FA binding protein; FABPc, cytosolic FABP; ACSL, acyl-CoA synthetase long chain family member; DGAT1, diacylglycerol O-acyltransferase 1; TAG, triglyceride; ATGL, adipose triglyceride lipase; HSL, hormone-sensitive lipase; MGL, monoglyceride lipase; LD, lipid droplet; LDL, low density lipoprotein; HDL, high density lipoprotein; LDLR, LDL receptor; SB-R1, scavenger receptor class B member 1; ABCA1, ATP binding cassette subfamily A member 1; HMGCR, 3-hydroxy-3-methylglutaryl-CoA reductase; HMGCS, 3-hydroxy-3-methylglutaryl-CoA synthase 1; AACT, acyl-CoA: thiolase; ACAT, acyl-coenzyme A:cholesterol acyltransferase 1; CE, cholesteryl ester; ACLY, ATP–citrate lyase; ACSS2, acyl-CoA synthetase short-chain family member 2; ACC, acetyl-CoA carboxylase; FASN, FA synthase; MUFAs, monounsaturated FAs; PUFAs, polyunsaturated FAs; SCDs, stearoyl-CoA desaturases; FADSs, FA desaturases; ELOVLs, elongation of very long-chain fatty acid protein; LCFA, long chain FA; SCFA, short chain FA; PtdE, phosphatidylethanolamine; PtdC, phosphatidylcholine; CK, choline kinase; CCK, cholecystokinin; CHPT1, choline phosphotransferase 1; PEMT, phosphatidylethanolamine N-methyltransferase; PLs, phospholipases; Met, methionine; HCys, homocysteine; SAM, S-Adenosylmethionine; SAH, S-adenosylhomocysteine; DNMTs, DNA methyltransferases; HATs, histone acetylases; HDAC, histone deacetylases; HMT, histone methylases; SIRTs, sirtuins; Ac, acetyl group; Me; methyl group; SCAc, short chain acyl group; Cro, crotonyl group; SERBFs, sterol regulatory element-binding proteins; and AR, androgen receptor. Created with Biorender (biorender.com, accessed on 10 December 2022).
Paper: Lipid Metabolism and Epigenetics Crosstalk in Prostate Cancer. Juan C. Pardo, et al. Nutrients. 2022 Feb;14(4):851. PMC8874497, F2
Pathway figure: Lipid Metabolism and Epigenetics Crosstalk in Prostate Cancer
